OMPR-MONOMER (cpd29430) in ModelSEED biochemistry

Consumed in:
- OMPR-MONOMER + PHOSPHO-BARA-HIS <=> BARA-MONOMER + PHOSPHO-OMPR (rxn27732)
- OMPR-MONOMER + PHOSPHO-ENVZ <=> ENVZ-MONOMER + PHOSPHO-OMPR (rxn28764)